Organism: Homo sapiens
General function: Involved in binding
Specific function: Promotes guanine-nucleotide exchange on ARF1 and ARF3. Promotes the activation of ARF1/ARF3 through replacement of GDP with GTP
Domains: DUF1981 (PF09324), Sec7 (PF01369)

Associated metabolites:
Guanosine triphosphate

Gene Ontology:
Component: cell part; intracellular
Function: small gtpase regulator activity; gtpase regulator activity; nucleoside-triphosphatase regulator activity; enzyme regulator activity; arf guanyl-nucleotide exchange factor activity; binding
Process: regulation of ras protein signal transduction; regulation of arf protein signal transduction; regulation of small gtpase mediated signal transduction; regulation of signal transduction; regulation of cell communication; regulation of cellular process; regulation of biological process; biological regulation

References:
PMID 14702039, PMID 19608861, PMID 18669648, PMID 18691976, PMID 17081983, PMID 19413330, PMID 17974005, PMID 16959974, PMID 10212200, PMID 10393931, PMID 12606707, PMID 19651892

Protein: Brefeldin A-inhibited guanine nucleotide-exchange protein 1 (gene ARFGEF1, UniProt Q9Y6D6, HMDBP08317, locus 8q13); also called Brefeldin A-inhibited GEP 1, p200 ARF guanine nucleotide exchange factor, p200 ARF-GEP1